enabled by SSH4 Scer
Organism: Saccharomyces cerevisiae S288C
Type: Gene Ontology causal activity model
Gene products: EAR1, RSP5, SLG1, SSH4

Activities:
1. ubiquitin-like ligase-substrate adaptor activity, enabled by SSH4 [mutant phenotype: PMID 30361468]
   part of: protein transport to vacuole involved in ubiquitin-dependent protein catabolic process via the multivesicular body sorting pathway (input SLG1) [PMID 30361468]

2. ubiquitin-like ligase-substrate adaptor activity, enabled by EAR1 [mutant phenotype: PMID 30361468]
   part of: protein transport to vacuole involved in ubiquitin-dependent protein catabolic process via the multivesicular body sorting pathway (input SLG1) [PMID 30361468]

3. ubiquitin-protein transferase activity, enabled by RSP5 [direct assay: PMID 9108033]
   part of: protein quality control for misfolded or incompletely synthesized proteins [PMID 30361468]

4. transmembrane signaling receptor activity, enabled by SLG1 [genetic interaction: PMID 10430578]
   part of: endocytosis [PMID 30361468]